Docetaxel
Sus scrofa, Comparative Toxicogenomics Database, MeSH D000077143

Effects on cell and tissue processes:
- Docetaxel results in decreased negative regulation of microtubule depolymerization, in Cell-Free System (PMID 29407956)
